Regulon: HypR regulon
Species: Burkholderia glumae BGR1
Database: RegPrecise 3
Biological process: Proline and 4-hydrohyproline utilization
Effector: Proline
Regulator family: GntR/Others
Regulator locus tag: bglu_2g02850
Regulog: HypR - Burkholderia
Regulator type: Transcription factor
Regulation mode: activator (repressor)
Size: 1 genes in 1 operons
Method: comparative genomics reconstruction; positions are relative to the first gene's start codon

Regulated operons:
Operon hypD
  Site: ATTGTATACAAT at -109 (score 5.3)
  hypD (bglu_2g02840): 1-pyrroline-4-hydroxy-2-carboxylate deaminase (EC 3.5.4.22) # predicted
